Cdh4 (MGI:MGI:99218)
Organism: Mus musculus
Type: Gene Ontology causal activity model

Annotated activities:
- Cdh4 acts causally upstream of or within positive regulation of axon extension [direct assay: PMID 14586016]
- Cdh4 acts causally upstream of or within homophilic cell-cell adhesion [direct assay: PMID 8270638]
- Cdh4 acts causally upstream of or within axon guidance (occurs in forebrain) [direct assay: PMID 14586016]
- Cdh4 acts causally upstream of or within heterophilic cell-cell adhesion [direct assay: PMID 8270638]
Other statements:
- Cdh4 (located in plasma membrane (part of fibroblast)) [direct assay: PMID 8270638]